Pathway: spermidine biosynthesis
Organism: Escherichia coli O6:K15:H31 (strain 536 / UPEC)

Class: Amine and polyamine biosynthesis

Sub-pathway: spermidine from putrescine
Step 1 of 1: Polyamine aminopropyltransferase, gene speE (ECP_0128), UniProt Q0TLL3, EC 2.5.1.16
  S-adenosyl 3-(methylsulfanyl)propylamine + putrescine = S-methyl-5'-thioadenosine + spermidine + H(+) [RHEA:12721]
  Location: Cytoplasm
  Function: Catalyzes the irreversible transfer of a propylamine group from the amino donor S-adenosylmethioninamine (decarboxy-AdoMet) to putrescine (1,4-diaminobutane) to yield spermidine.
  Evidence for the pathway: by sequence model
